# L-prolyl-PCP dehydrogenase
KEGG ortholog K21782
Symbol: pigA, redW, pltE
EC: 1.3.8.14

Reactions catalysed
L-Prolyl-[pcp] + 2 Electron-transferring flavoprotein <=> Pyrrole-2-carbonyl-[pcp] + 2 Reduced electron-transferring flavoprotein (R06747)

Pathways
Prodigiosin biosynthesis (map00333)
Metabolic pathways (map01100)
Biosynthesis of secondary metabolites (map01110)

Modules
Prodigiosin biosynthesis, L-proline => prodigiosin (M00837)
Undecylprodigiosin biosynthesis, L-proline => undecylprodigiosin (M00838)

Functional classification
Enzymes > 1. Oxidoreductases > 1.3  Acting on the CH-CH group of donors > 1.3.8  With a flavin as acceptor > 1.3.8.14  L-prolyl-[peptidyl-carrier protein] dehydrogenase

Cross-references
COG: COG1960

References
Williamson NR et al. Biosynthesis of the red antibiotic, prodigiosin, in Serratia: identification of a novel 2-methyl-3-n-amyl-pyrrole (MAP) assembly pathway, definition of the terminal condensing enzyme, and implications for undecylprodigiosin biosynthesis in Streptomyces. Mol Microbiol 56:971-89 (2005) doi:10.1111/j.1365-2958.2005.04602.x
Harris AK et al. The Serratia gene cluster encoding biosynthesis of the red antibiotic, prodigiosin, shows species- and strain-dependent genome context variation. Microbiology 150:3547-60 (2004) doi:10.1099/mic.0.27222-0
